Text mining of the figure suggests these Homo sapiens genes: ERBB2, CDK15, AKT1, MYC, CCND1, CDK6, CDK4, ESR1, CDK13

Caption: Newly detected circulating tumor DNA (ctDNA) alterations at disease progression linked to resistance. Arrows indicate the direction of pathway cascades leading to cell cycle checkpoint regulation. “Acquired variants” were ctDNA that were undetected within the first cycle of cyclin‐dependent kinase 4/6 (CDK4/6) inhibitor treatment (single nucleotide variant [SNV] count = 0 or copy number variant [CNV] = 2.0‐fold) and detected at disease progression (SNV ≥0.2% or CNV ≥2.5‐fold). Variant allele frequencies (VAF) or copy numbers of paired pretreatment and progressive disease (PD) time points are listed in the colored boxes directly below the detected variants
Paper: Serial circulating tumor DNA monitoring of CDK4/6 inhibitors response in metastatic breast cancer. Yoon Ming Chin, et al. Cancer Sci. 2022 May;113(5):1808-1820. PMC9128178, F7
Pathway figure: Serial circulating tumor DNA monitoring of CDK4/6 inhibitors response in metastatic breast cancer
